Regulator: pizotifen
Type: chemical
Organism: Homo sapiens
Identifier: CHEBI:50212

Targets:
1. pizotifen (chemical) up-regulates the activity of HTR1A by chemical activation. PMID 9205951